Type: chemical
Organism: Homo sapiens

Targets:
1. [this chemical] down-regulates the activity of HDAC6 by chemical inhibition. PMID 31016515

Regulator: N-[4-[3-[[[7-(hydroxyamino)-7-oxoheptyl]amino]-oxomethyl]-5-isoxazolyl]phenyl]carbamic acid tert-butyl ester
Identifier: CHEBI:94306